Ortholog: C-type lectin domain family 4 member F
KEGG ortholog K10060
Symbol: CLEC4F, CLECSF13

## Functional classification
* KEGG Orthology (KO) > Brite Hierarchies > Protein families: signaling and cellular processes > Lectins
* Lectins > C-Type lectins > Asialoglycoprotein and DC receptors

## Genes in model organisms
* Homo sapiens (human): CLEC4F
* Mus musculus (house mouse): Clec4f
* Rattus norvegicus (rat): Clec4f
